Metabolomics in rheumatic diseases: desperately seeking biomarkers
Metabolomics in rheumatic diseases: desperately seeking biomarkers. Monica Guma, et al. Nat Rev Rheumatol. ;12(5):269-281. PMC4963238, F1

Cellular metabolic pathways include synthesis of lipids, glycogen and nucleotides, glycolysis (the breakdown of carbohydrates and sugars to produce ATP and pyruvic acid) and the hexokinase pathway, which gives rise to substrates for the synthesis of glycoproteins and glycolipids. Mitochondrial oxidative phosphorylation (the Krebs cycle) is the sequence of reactions by which most living cells generate energy during the process of aerobic respiration. Glutaminolysis occurs partly in the mitochondrion and partly in the cytosol, and is an important energy source in tumour cells. CoA, coenzyme A; CTP, citrate transport protein; MPC, mitochondrial pyruvate carrier; PRPP, phosphoribosyl pyrophosphate; UDP, uridine diphosphate.
